Regulon: AcnR regulon
Organism: Mycobacterium avium 104
Source: RegPrecise 3
Regulator type: Transcription factor
Size: 3 genes in 2 operons
Method: comparative genomics reconstruction; positions are relative to the first gene's start codon
Biological process: Tricarboxylic acid cycle
Effector: Citrate
Regulator family: TetR
Regulator locus tag: MAV_3305
Regulog: AcnR - Mycobacteriaceae

Regulated operons:
Operon acnA-acnR
  Site: CAGGACAAGCGTACTG at -79 (score 5.8)
  acnA (MAV_3303): Aconitate hydratase (EC 4.2.1.3)
  acnR (MAV_3305): Aconitase gene transcriptional regulator AcnR, TetR family
Operon aceA
  Site: CAGTACAAGCGTCCGG at -268 (score 5.2)
  aceA (MAV_4682): Isocitrate lyase (EC 4.1.3.1)
